hsa-miR-3146
Homo sapiens, miRTarBase

Content: experimentally tested microRNA to target interactions; genes are those of the organism named

Weak evidence from HITS-CLIP, PMID 19536157 (4):
- DMRTB1 (DMRT like family B with proline rich C-terminal 1)
- STRN (striatin)
- IGF2R (insulin like growth factor 2 receptor)
- COX6B1 (cytochrome c oxidase subunit 6B1)

Weak evidence from HITS-CLIP, PMID 23824327 (1):
- DIS3 (DIS3 exosome endoribonuclease and 3'-5' exoribonuclease)

Weak evidence from HITS-CLIP, PMID 27418678 (1):
- CYFIP2 (cytoplasmic FMR1 interacting protein 2)

Weak evidence from PAR-CLIP, HITS-CLIP, PMID 21572407 (1):
LHFPL5

Weak evidence from PAR-CLIP, PMID 20371350 (3):
PNRC2, ZSWIM1, ZNF557

Weak evidence from PAR-CLIP, PMID 21572407 (4):
- MYLIP (myosin regulatory light chain interacting protein)
- ZNF704 (zinc finger protein 704)
- KLHL15 (kelch like family member 15)
- TMEM47 (transmembrane protein 47)

Weak evidence from PAR-CLIP, PMID 22012620 (5):
ATP5PB, IRF2BP2, SLC25A36, TMX3, XIRP2

Weak evidence from PAR-CLIP, PMID 22100165 (1):
TENT5A

Weak evidence from PAR-CLIP, PMID 22291592 (1):
- PGBD1 (piggyBac transposable element derived 1)

Weak evidence from PAR-CLIP, PMID 23446348 (4):
- WBP2 (WW domain binding protein 2)
- DMAC2L (distal membrane arm assembly component 2 like)
- NUCKS1 (nuclear casein kinase and cyclin dependent kinase substrate 1)
- CNOT6 (CCR4-NOT transcription complex subunit 6)

Weak evidence from PAR-CLIP, PMID 23592263 (3):
ARL6IP1, PPP1R15B, MRPS14

Weak evidence from PAR-CLIP, PMID 26701625 (1):
COX6C

Weak evidence from PAR-CLIP, PMID 27292025 (1):
- B3GALNT2 (beta-1,3-N-acetylgalactosaminyltransferase 2)
